Gene set: SOOKYUNG_VIP5/FLC-MUTANT_UP
Species: Arabidopsis thaliana
Database: PlantGSEA
Description: Upregulated in the vip5 mutants relative to the flc mutant. (Table S1 PubmedID:15472079)

The Arabidopsis thaliana VERNALIZatION INDEPENDENCE (VIP) gene class has NA functions in development, including repression of flowering through activation of the MADSbox gene FLC. Epigenetic silencing of FLC plays a substantial role in the promotion of flowering through cold (vernalization). To better understand how VIP genes influence development, we undertook a genetic and molecular study of the previously uncharacterized VIP5 and VIP6 genes. We found that loss of function of these genes also resulted in downregulation of other members of the FLC/MAF gene family, including the photoperiodic pathway regulator MAF1/FLM. We cloned VIP5 and VIP6 through mapping and transcriptional profiling. Both proteins are closely related to distinct components of budding yeast Paf1C, a transcription factor that assists in establishment and maintenance of transcription-promotive chromatin modifications such as ubiquitination of H2B by Bre1/Rad6 and methylation of histone H3 lysine-4 by the trithorax-related histone methylase Set1. Genetic analysis and coimmunoprecipitation experiments suggest that VIP5 and VIP6 function in the same mechanism as the previously described VIP3 and VIP4. Our findings suggest that an evolutionarily conserved transcriptional mechanism plays an essential role in the maintenance of gene expression in higher eukaryotes and has a central function in flowering.
Authors: Liming Lai and Xijin Ge
Collection: Literature

Genes (24):
- ORA47 (Integrase-type DNA-binding superfamily protein)
- AT5G49700 (Putative AT-hook DNA-binding family protein)
- AT5G56240 (hapless protein)
- AT4G23680 (Polyketide cyclase/dehydrase and lipid transport superfamily protein)
- AT1G02190 (Fatty acid hydroxylase superfamily)
- AT5G17850 (Sodium/calcium exchanger family protein)
- BGLU28 (beta glucosidase 28)
- JAZ7 (jasmonate-zim-domain protein 7)
- MYB24 (myb domain protein 24)
- CK1
- RAV2 (uncharacterized protein)
- AT5G64870 (SPFH/Band 7/PHB domain-containing membrane-associated protein family)
- AIG1 (P-loop containing nucleoside triphosphate hydrolases superfamily protein)
- PNP-A (plant natriuretic peptide A)
- AT3G05400 (Major facilitator superfamily protein)
- GA20OX2 (gibberellin 20 oxidase 2)
- QQS (qua-quine starch)
- ASPGB1 (N-terminal nucleophile aminohydrolases (Ntn hydrolases) superfamily protein)
- OLEO4 (oleosin 4)
- AT3G13610 (2-oxoglutarate (2OG) and Fe(II)-dependent oxygenase superfamily protein)
- LOG5 (Putative lysine decarboxylase family protein)
- AT3G62960 (Thioredoxin superfamily protein)
- AT5G26220 (ChaC-like family protein)
- AT3G24780 (Uncharacterized conserved protein UCP015417, vWA)
